MNXR149116: (gibberellin-44),2-oxoglutarate:oxygen oxidoreductase

Reaction: 2-oxoglutarate (MNXM1368744) + gibberellin A53 (MNXM734814) + O2 (MNXM735438) = CO2 (MNXM13) + succinate (MNXM25) + gibberellin A44 (MNXM734158)
Mass and charge balanced.
EC numbers: 1.14.11; 1.14.11.-; 1.14.11.12 (gibberellin-44 dioxygenase)

The same reaction in each source database:
- KEGG R05097 ((gibberellin-44),2-oxoglutarate:oxygen oxidoreductase): Gibberellin A53 + 2-Oxoglutarate + Oxygen <=> Gibberellin A44 diacid + Succinate + CO2
- MetaCyc RXN1F-167: gibberellin A53 + dioxygen + 2-oxoglutarate => gibberellin44 (open lactone form) + CO2 + succinate
- Rhea 60800: gibberellin A53 + 2-oxoglutarate + O2 = gibberellin A44 + succinate + CO2
- SABIO-RK 4719: O2 + 2-Oxoglutarate + Gibberellin A53 = CO2 + Succinate + Gibberellin A44 diacid
- ModelSEED rxn03453 ((gibberellin-44),2-oxoglutarate:oxygen oxidoreductase; R05097): O2 + 2-Oxoglutarate + Gibberellin A53 = CO2 + Succinate + Gibberellin A44 diacid
